Operon: pitB
Organism: Escherichia coli K-12 MG1655
Source: RegulonDB 14.5
Location: 3134872-3136371, reverse strand
Promoter sequences: the transcription start is the capital letter

Genes in order:
1. pitB (b2987): metal phosphate:H+ symporter PitB

Transcription units:
- pitB, from promoter pitBp (sigma70), start -32 from pitB, sequence tatcgttaaaaaatgatatttcactttgcccatgccgttaaagtcactgataatgcgtccGttcgtaaattcaaaatggcg; repressed by PhoB-phosphorylated. Weak evidence, PMID 11443103.
